O18-antigen biosynthesis glycosyltransferase
KEGG ortholog K23103
Symbol: wekU
EC: 2.4.1.-

Pathways
O-Antigen repeat unit biosynthesis (map00542)

Functional classification
KEGG Orthology (KO) > Brite Hierarchies > Protein families: metabolism > Lipopolysaccharide biosynthesis proteins
Lipopolysaccharide biosynthesis proteins > O-antigen repeat unit

Cross-references
COG: COG0463
CAZy: GT2

References
Li D et al. A multiplex PCR method to detect 14 Escherichia coli serogroups associated with urinary tract infections. J Microbiol Methods 82:71-7 (2010) PMID:20434495
